MNXR154174: D-alanyl-D-alanine carboxypeptidase

Reaction: 2 Crosslinked peptideglycan + 2 D-alanine = Undecaprenyl-diphospho-N-acetylmuramoyl-(N-acetylglucosamine)-L-ala-D-glu-meso-2,6-diaminopimeloyl-D-ala-D-ala + 2 H2O
Not balanced or not checked.
Compounds:
- Crosslinked peptideglycan (MNXM1094070; biggM:ptdegly)
- D-alanine (MNXM1105731; chebi:57416), C3H7NO2, charge 0, SMILES C[C@@H]([NH3+])C(=O)[O-]
- Undecaprenyl-diphospho-N-acetylmuramoyl-(N-acetylglucosamine)-L-ala-D-glu-meso-2,6-diaminopimeloyl-D-ala-D-ala (MNXM739668; biggM:uaagmda), C95H152N8O28P2, charge -4, SMILES CC(=O)NC1C(OC2C(CO)OC(OP(=O)([O-])OP(=O)([O-])OCC=C(C)CCC=C(C)CCC=C(C)CCC=C(C)CCC=C(C)CCC=C(C)CCC=C(C)CCC=C(C)CCC=C(C)CCC=C(C)CCC=C(C)C)C(NC(C)=O)C2OC(C)C(=O)NC(C)C(=O)NC(CCC(=O)[O-])C(=O)NC(CCCC([NH3+])C(=O)[O-])C(=O)NC(C)C(=O)NC(C)C(=O)[O-])OC(CO)C(O)C1O
- H2O (WATER; mnx:WATER), H2O, charge 0, SMILES [H]O[H]

The same reaction in each source database:
- BiGG AALACPTD (D-alanyl-D-alanine carboxypeptidase): 2 D-Alanine + 2 Crosslinked peptideglycan = 2 H2O H2O + Undecaprenyl-diphospho-N-acetylmuramoyl-(N-acetylglucosamine)-L-ala-D-glu-meso-2,6-diaminopimeloyl-D-ala-D-ala
